(12S)-12-methyl-5,7,11,13,17-pentahydroxynonadec-2,8-dienoyl-[SpnE polyketide synthase] (cpd48413) in ModelSEED biochemistry

formula C34H60N3O14PR2S, charge 0; SMILES *[NH2+][C@@H](COP(=O)([O-])OCC(C)(C)[C@@H](O)C(=O)NCCC(=O)NCCSC(=O)/C=C/CC(O)CC(O)/C=C/CC(O)[C@@H](C)C(O)CCCC(O)CC)C(*)=O

MetaCyc 12-Methyl-pentahydroxynonadec-2-8-dienoyl-SpnE

Formed in:
- NADPH + 2 H+ + Malonyl-CoA + (10S)-10-methyl-3,5,9,11,15-pentahydroxyheptadec-6-enoyl-[SpnD polyketide synthase] + a holo [SpnE polyketide synthase] <=> H2O + NADP + CoA + CO2 + (12S)-12-methyl-5,7,11,13,17-pentahydroxynonadec-2,8-dienoyl-[SpnE polyketide synthase] + a holo [SpnD polyketide synthase] (rxn57748)
Consumed in:
- NADPH + 2 H+ + Malonyl-CoA + (12S)-12-methyl-5,7,11,13,17-pentahydroxynonadec-2,8-dienoyl-[SpnE polyketide synthase] <=> H2O + NADP + CoA + CO2 + (14S)-14-methyl-7,9,13,15,19-pentahydroxyuncos-2,4,10-trienoyl-[SpnE polyketide synthase] (rxn58028)